MNXR206911: reaction in the MetaNetX namespace

Reaction: Sm (D18:1/20:0), Sphingomyelin [side 1] + H(+) [side 2] + ADP [side 2] + phosphate [side 2] = Sm (D18:1/20:0), Sphingomyelin [side 2] + ATP [side 2] + H2O [side 2]
Mass and charge balanced. Transport between compartments.

The same reaction in each source database:
- VMH SPHMYLN18120_hs_ATPt: Water [cytosol] + ATP [cytosol] + Sm (D18:1/20:0), Sphingomyelin [cytosol] => h [cytosol] + ADP [cytosol] + hydrogenphosphate [cytosol] + Sm (D18:1/20:0), Sphingomyelin [extracellular]
